# Periplasmic oligopeptide-binding protein (oppA, b1243, UniProt P23843)

Organism: Escherichia coli K-12 MG1655
Location: Periplasm
General function: Involved in transporter activity
Specific function: This protein is a component of the oligopeptide permease, a binding protein-dependent transport system, it binds peptides up to five amino acids long with high affinity

## Metabolites
Adenosine triphosphate; ADP; Hydrogen ion; L-Alanine-D-glutamate-meso-2,6-diaminoheptanedioate-D-alanine; Phosphate; Water

## Gene Ontology
Function: transporter activity
Process: establishment of localization; transport

## References
PMID 9097039, PMID 9278503, PMID 16738553, PMID 2187863, PMID 2015910, PMID 9298646, PMID 9600841